Compound: 5-Bromo-1H-pyrrole-2-carbonyl-[peptidyl-carrier protein]
KEGG compound C21862

[Properties]
  Formula: C5H3BrNOSR

[Reactions]
  Pyrrole-2-carbonyl-[pcp] + FADH2 + Bromide + Oxygen <=> 5-Bromo-1H-pyrrole-2-carbonyl-[peptidyl-carrier protein] + FAD + 2 H2O (R12027, EC 1.14.19.57)
  5-Bromo-1H-pyrrole-2-carbonyl-[peptidyl-carrier protein] + FADH2 + Bromide + Oxygen <=> 4,5-Dibromo-1H-pyrrole-2-carbonyl-[peptidyl-carrier protein] + FAD + 2 H2O (R12028, EC 1.14.19.57)
